Pathway figure: Schematic representation of the potential immune deviation leading to the beneficial effects of SIT
Paper: Allergen-specific subcutaneous immunotherapy in allergic asthma: immunologic mechanisms and improvement. Yousef A. Taher, et al. Libyan J Med. 2010;5:10.3402/ljm.v5i0.5303. PMC3071166, Fig. 2
Automatic matches of the figure's words to Homo sapiens gene names (unchecked): TGFB1, TGFB2, NELFCD, IL4, IL5, IL10, IL13, TGFB3, CD79A

Caption: Schematic representation of the potential immune deviation leading to the beneficial effects of SIT. Allergen SIT results in both a shift in allergen-specific T-cells from Th2 to Th0/Th1 responses and the generation of IL-10 and TGF-β producing T regulatory (Treg) cells. Allergen-specific Th1 immune responses protect against the development of allergic disorders by inducing the production of IFN-γ, which inhibits the development of Th2 cells. The regulatory cytokines IL-10 and TGF-β induce switching of B cell responses in favor of IgG4 antibodies and IgA antibodies, respectively, and suppress IgE production. IL-10 and TGF-β directly or indirectly suppress effector cells of allergic inflammation such as mast cells and eosinophils thereby preventing release of mediators and late-phase inflammation. Sold gray arrows represent immune response pathway to natural exposure; dotted arrows represent immune response pathway to IT; blocked lines represent inhibition.
